The p-Aminobenzoyl-glutamate Transporter (AbgT) Family (TC 2.A.68)
============================================================

Transporter Classification Database family. Class 2: Electrochemical Potential-driven Transporters; subclass 2.A: Porters (uniporters, symporters, antiporters). Superfamily: IT Superfamily. 5 transport systems.

2.A.68.1.1  p-Aminobenzoyl-glutamate uptake permease, AbgT (YdaH) (Carter et al., 2007).
Example: AbgT (YdaH) of E. coli (P46133) [Bacteria]
Substrates: N-(4-aminobenzoyl)-L-glutamate
Protein: abgT (P46133) - p-aminobenzoyl-glutamate transport protein - Escherichia coli (strain K12) - 13 TMS - Cell inner membrane / Multi-pass membrane protein
PMIDs: 9829935, 9097039, 9278503, 16738553, 2825131, 7567469, 15919996
Pfam: PF03806

2.A.68.1.2  The drug resistance permease, MtrF (Folster and Shafer, 2005). The 3-d structure is known (Su et al. 2015). MtrF is a bowl-shaped dimer with a solvent-filled basin extending from the cytoplasm to halfway across the membrane bilayer (Su et al. 2015). Each subunit of the transporter contains nine transmembrane helices and two hairpins, posing a plausible pathway for substrate transport. A combination of the crystal structure and biochemical functional assays suggests that MtrF is an antibiotic efflux pump mediating bacterial resistance to sulfonamide antimetabolite drugs (Su et al. 2015). MtrF and YdaH, (TC#2.A.68.1.4) and the dicarboxylate transporter, INDY (TC#2.a.47.5.2) have been shown to have the same 3-d fold (Vergara-Jaque et al. 2015), confirming the assignment of these two families to the same superfamily (Prakash et al. 2003).
Example: MtrF of Neisseria gonorrhoeae (Q5F721) [Proteobacteria]
Substrates: drug
Protein: Q5F721 - Antibiotic resistance efflux pump component - Neisseria gonorrhoeae (strain ATCC 700825/FA 1090) - 12 TMS - Mitochondrion inner membrane / Multi-pass membrane protein
Pfam: PF03806

2.A.68.1.3  AbgT homologue of 481 aas
Example: AbgT homologue of Brevundimonas subvibrioides (Caulobacter subvibrioides) [Proteobacteria]
Substrates: N-(4-aminobenzoyl)-L-glutamate
Protein: D9QJW1 - AbgT putative transporter - Brevundimonas subvibrioides (strain ATCC 15264 / DSM 4735 / LMG 14903 / NBRC 16000 / CB 81) - 10 TMS

2.A.68.1.4  YdaH transporter of 492 aas with p-aminobenzoyl-glutamate uptake activity. The crystal structure is known (Bolla et al. 2015). The crystal structure reveals a dimeric molecule with an architecture distinct from other families of transporters. YdaH is a bowl-shaped dimer with a solvent-filled basin extending from the cytoplasm to halfway across the membrane bilayer. Each subunit of the transporter contains nine transmembrane helices and two hairpins that suggest a pathway for substrate transport. YdaH could act as an antibiotic efflux pump and mediate bacterial resistance to sulfonamide antimetabolite drugs (Bolla et al. 2015). MtrF (TC#2.A.68.1.2) and YdaH as well as the dicarboxylate transporter, INDY (TC#2.a.47.5.2) have been shown to have similar 3-d folds (Vergara-Jaque et al. 2015), confirming the assignment of these two families to the same superfamily (Prakash et al. 2003).
Example: YdaH of Alcanivorax borkumensis [Proteobacteria]
Substrates: N-(4-aminobenzoyl)-L-glutamate
Protein: Q0VR69 - YdaH protein - Alcanivorax borkumensis (strain ATCC 700651 / DSM 11573 / NCIMB 13689 / SK2) - 12 TMS
Structures: 4R0C

2.A.68.1.5  Putative multidrug resistance pump, AbgT, of 540 aas with 14 possible TMSs (Chanket et al. 2024).
Substrates: drug
Protein: Q183S2 - Aminobenzoyl-glutamate transport protein - Clostridioides difficile (strain 630) (Peptoclostridium difficile) - 14 TMS